PTPN18
Organism: Homo sapiens
Modification: phosphorylation
Protein name: Tyrosine-protein phosphatase non-receptor type 18

Substrates and sites (the sources may list a subunit or partner of the modifying enzyme):
- ERBB2: Tyr1112 [Reactome, SIGNOR; PMID 25081058]; Tyr1196 [Reactome, SIGNOR; PMID 25081058]; Tyr1248 [Reactome, SIGNOR; PMID 25081058]